Caption: A model depicting MED13 regulation of NURR1–MEF2 activity and the influence of skeletal muscle MED13 on liver steatosis. (A) MED13 represses SIK1 expression, which allows activation of MEF2 and its target genes, including Nurr1. MED13 represses the expression and activity of Nurr1, which acts together with MEF2 as an activator of Glut4 and other genes involved in glucose metabolism in muscle. In the absence of MED13, MEF2 activates Nurr1 transcription. Consequently, increased NURR1 expression, together with MEF2, activates Glut4 transcription. (B) In HFD-induced insulin resistance, insulin fails to promote muscle glucose uptake and disposal, therefore directing glucose to de novo lipogenesis in the liver. Increased insulin and glucose levels in the HFD-induced insulin-resistant state stimulate hepatic nutrient sensors to drive the expression of genes involved in de novo lipogenesis. Under HFD conditions, MED13 exerts a repressive effect on glucose handling genes through the NURR1/MEF2 regulatory pathway. (C) Med13 deletion in skeletal muscle leads to an increase in the expression of glucose-handling genes and Nurr1 expression that generates an insulin-sensitizing effect with enhanced skeletal muscle glucose disposal and glycogen storage, which improves hyperinsulinemia. This effect is sensed primarily by the liver and influences it in two ways. First, since MED13-mKO skeletal muscle disposes of and stores glucose as glycogen, less glucose is diverted to the liver for lipid storage. Second, it leads to a decrease in compensatory insulin secretion by the pancreas followed by a reduction of hyperinsulinemia that results in decreased hepatic lipogenesis. Red arrows represent the processes occurring in CTL mice in HFD conditions. Green arrows represent the processes occurring in MED13-mKO mice in HFD conditions.
Paper: A MED13-dependent skeletal muscle gene program controls systemic glucose homeostasis and hepatic metabolism. Leonela Amoasii, et al. Genes Dev. 2016 Feb 15;30(4):434-446. PMC4762428, F6
Pathway figure: A model depicting MED13 regulation of NURR1–MEF2 activity and the influence of skeletal muscle MED13 on liver steatosis
